Organism: Homo sapiens

Regulation collected from pathway and interaction resources:
- IFNL1 (Interferon lambda-1) activates [this gene product] [CellCall, CellTalkDB, Fantom5, Guide2Pharma, HINT, HPMR, HPRD, Ramilowski2015, SIGNOR, STRING, SignaLink3, UniProt, Wang, connectomeDB2020, iTALK; PMID 12974481, 20934432, 12469119, 12, 17208301, 23331499]
- IFNL2 (Interferon lambda-2) activates [this gene product] [CellCall, CellTalkDB, Fantom5, Guide2Pharma, HPMR, HPRD, Ramilowski2015, SIGNOR, SignaLink3, UniProt, Wang, connectomeDB2020, iTALK; PMID 12974481, 12469119, 12, 17208301, 23331499]
- IFNL3 (Interferon lambda-3) activates [this gene product] [CellCall, CellTalkDB, Fantom5, Guide2Pharma, HINT, HPMR, Ramilowski2015, SIGNOR, SignaLink3, UniProt, Wang, connectomeDB2020, iTALK; PMID 12974481, 28329704, 12469119, 17208301, 23331499]
- IL10RB (Interleukin-10 receptor subunit beta) activates (majority of sources) or inhibits [this gene product] [HINT, HPMR, SignaLink3, Wang; PMID 28329704, 12974481, 12483210, 23331499]
- IFNL4 (Interferon lambda-4) acts on [this gene product] [connectomeDB2020; PMID 26134097]
- IL10 (Interleukin-10) acts on [this gene product] [CellCall, Cellinker; PMID 27133025]
- Signalling regulators without a cited paper, each inhibits [this gene product]: CBL, CBLB, CBLC, PTPN6, SOCS1, SOCS2, SOCS3, SOCS4, SOCS5, SOCS7 [Wang]
- AR (Androgen receptor) regulates transcription of [this gene product] [HTRIdb; PMID 20610535]
- FOXP3 (Forkhead box protein P3) regulates transcription of [this gene product] [HTRIdb; PMID 20554955]
- IKZF1 (DNA-binding protein Ikaros) induces transcription of [this gene product] [ExTRI, NTNU.Curated; PMID 20372826]
- STAT1 (Signal transducer and activator of transcription 1-alpha/beta) induces transcription of [this gene product] [ExTRI, NTNU.Curated, PAZAR, TRRUST, DoRothEA confidence A; PMID 20372826]
- STAT6 (Signal transducer and activator of transcription 6) regulates transcription of [this gene product] [PAZAR; PMID 21828071]
- Binding partners, no direction known: NAA38 [HPRD, SPIKE; PMID 15231747, 17145710]

Intercellular roles and location: cell surface, extracellular, intracellular, plasma membrane, plasma membrane transmembrane, receptor, transmembrane, transmembrane predicted
SignaLink pathways: JAK/STAT

Target: IFNLR1
Identifier: Q8IU57
Protein name: Interferon lambda receptor 1